Organism: Homo sapiens

Ligands in cell-cell communication lists:
NTM (Neurotrimin): listed by Cellinker (via LIANA), NicheNet v2

Receptor: AMIGO2
Protein name: Amphoterin-induced protein 2